Pathway figure: KEGG pathway on pyruvate pathway of the gut microbiota of A
Paper: Sucrose supplementation influences gut microbial diversity and functional shifts in Apis cerana indica. Deeptismita Nayak, et al. Front Microbiol. 2026 Jan 22;16(NA). PMC12908922, F5

Caption: KEGG pathway on pyruvate pathway of the gut microbiota of A. cerena indica. (A) Feeding (blue); (B), non-feeding (orange)
